S-adenosylmethioninamine biosynthesis in Salmonella typhimurium (strain LT2 / SGSC1412 / ATCC 700720)

Class: Amine and polyamine biosynthesis

Sub-pathway: S-adenosylmethioninamine from S-adenosyl-L-methionine
Step 1 of 1: S-adenosylmethionine decarboxylase proenzyme, gene speD (STM0165), UniProt Q8ZRS4, EC 4.1.1.50
  S-adenosyl-L-methionine + H(+) = S-adenosyl 3-(methylsulfanyl)propylamine + CO2 [RHEA:15981]
  Cofactors: pyruvate
  Evidence for the pathway: by sequence model
